Regulator: RNF144B
Type: protein
Organism: Homo sapiens
Identifier: Q7Z419
Protein name: E3 ubiquitin-protein ligase RNF144B

Targets:
1. RNF144B destabilizes CDKN1A by ubiquitination. PMID 12853982
2. RNF144B destabilizes NPM1 by ubiquitination. PMID 20864535